Pathway: pentose phosphate pathway
Organism: Methylobacillus flagellatus (strain ATCC 51484 / DSM 6875 / VKM B-1610 / KT)

Class: Carbohydrate degradation

Sub-pathway: D-glyceraldehyde 3-phosphate and beta-D-fructose 6-phosphate from D-ribose 5-phosphate and D-xylulose 5-phosphate (non-oxidative stage)
Step 2 of 3: Transaldolase, gene tal (Mfla_1655), UniProt Q1H0R4, EC 2.2.1.2
  D-sedoheptulose 7-phosphate + D-glyceraldehyde 3-phosphate = D-erythrose 4-phosphate + beta-D-fructose 6-phosphate [RHEA:17053]
  Location: Cytoplasm
  Evidence for the pathway: by sequence model
